Category: Throughout the brain
Organism: Homo sapiens
Source: UniProt tissue, tissue

Members (5):
1. C3AR1, NLGN3, PLEKHA6, UBQLN4, WWP2